MNXR146414: L-serine hydro-lyase [adding 1-C-(indol-3-yl)glycerol 3-phosphate; L-tryptophan and glyceraldehyde-3-phosphate-forming]

Reaction: D-glyceraldehyde 3-phosphate + L-tryptophan + H2O = (1S,2R)-1-C-(indol-3-yl)glycerol 3-phosphate + L-serine
Mass and charge balanced.
Compounds:
- D-glyceraldehyde 3-phosphate (MNXM1372045; chebi:59776), C3H5O6P, charge -2, SMILES O=C[C@H](O)COP(=O)([O-])[O-]
- L-tryptophan (MNXM741553; chebi:57912), C11H12N2O2, charge 0, SMILES [NH3+][C@@H](CC1=CNC2=C1C=CC=C2)C(=O)[O-]
- H2O (WATER; mnx:WATER), H2O, charge 0, SMILES [H]O[H]
- (1S,2R)-1-C-(indol-3-yl)glycerol 3-phosphate (MNXM730763; chebi:58866), C11H12NO6P, charge -2, SMILES O=P([O-])([O-])OC[C@@H](O)[C@@H](O)C1=CNC2=C1C=CC=C2
- L-serine (MNXM737787; chebi:33384), C3H7NO3, charge 0, SMILES [NH3+][C@@H](CO)C(=O)[O-]
EC numbers: 4.2.1.20 (tryptophan synthase)

The same reaction in each source database:
- KEGG R02722 (L-serine hydro-lyase [adding 1-C-(indol-3-yl)glycerol 3-phosphate; L-tryptophan and glyceraldehyde-3-phosphate-forming]): L-Serine + Indoleglycerol phosphate <=> L-Tryptophan + D-Glyceraldehyde 3-phosphate + H2O
- MetaCyc TRYPSYN-RXN: (1S,2R)-1-C-(indol-3-yl)glycerol 3-phosphate + L-serine => L-tryptophan + H2O + D-glyceraldehyde 3-phosphate
- Rhea 10532: (1S,2R)-1-C-(indol-3-yl)glycerol 3-phosphate + L-serine = D-glyceraldehyde 3-phosphate + L-tryptophan + H2O
- SABIO-RK 8657: L-Serine + (3-Indolyl)-glycerol phosphate = D-Glyceraldehyde 3-phosphate + H2O + L-Tryptophan
- ModelSEED rxn01964 (L-serine hydro-lyase [adding 1-C-(indol-3-yl)glycerol 3-phosphate; L-tryptophan and glyceraldehyde-3-phosphate-forming]; L-Serine hydro-lyase (adding indoleglycerol-phosphate); L-serine hydro-lyase (adding indoleglycerol-phosphate); L-serine hydro-lyase [adding 1-C-(indol-3-yl)glycerol 3-phosphate; L-serine hydro-lyase [adding 1-C-(indol-3-yl)glycerol 3-phosphate, L-tryptophan and glyceraldehyde-3-phosphate-forming]; L-tryptophan and glyceraldehyde-3-phosphate-forming]; L-tryptophan synthetase; R02722; TRPS1; Tryptophan Synthase; Tryptophan desmolase; indoleglycerol phosphate aldolase; tryptophan desmolase; tryptophan synthase; tryptophan synthase alpha chain; tryptophan synthesis; tryptophan synthetase; tryptophansynthase-indoleglycerolphosphate): L-Serine + Indoleglycerol phosphate = H2O + L-Tryptophan + Glyceraldehyde3-phosphate
- ModelSEED rxn29936 (tryptophan synthase; L-Serine hydro-lyase (adding indoleglycerol-phosphate); L-serine hydro-lyase (adding indoleglycerol-phosphate); L-serine hydro-lyase [adding 1-C-(indol-3-yl)glycerol 3-phosphate; L-serine hydro-lyase [adding 1-C-(indol-3-yl)glycerol 3-phosphate, L-tryptophan and glyceraldehyde-3-phosphate-forming]; L-tryptophan and glyceraldehyde-3-phosphate-forming]; L-tryptophan synthetase; TRPS1; TRYPSYN-RXN.d; Tryptophan Synthase; Tryptophan desmolase; indoleglycerol phosphate aldolase; tryptophan desmolase; tryptophan synthase alpha chain; tryptophan synthesis; tryptophan synthetase; tryptophansynthase-indoleglycerolphosphate): L-Serine + Indoleglycerol phosphate = H2O + L-Tryptophan + Glyceraldehyde3-phosphate
- ModelSEED rxn31096 (TRYPSYN-RXN; L-Serine hydro-lyase (adding indoleglycerol-phosphate); L-serine hydro-lyase (adding indoleglycerol-phosphate); L-serine hydro-lyase [adding 1-C-(indol-3-yl)glycerol 3-phosphate; L-serine hydro-lyase [adding 1-C-(indol-3-yl)glycerol 3-phosphate, L-tryptophan and glyceraldehyde-3-phosphate-forming]; L-tryptophan and glyceraldehyde-3-phosphate-forming]; L-tryptophan synthetase; TRPS1; Tryptophan Synthase; Tryptophan desmolase; indoleglycerol phosphate aldolase; reac_1365; tryptophan desmolase; tryptophan synthase; tryptophan synthase alpha chain; tryptophan synthesis; tryptophan synthetase; tryptophansynthase-indoleglycerolphosphate): L-Serine + Indoleglycerol phosphate = H2O + L-Tryptophan + Glyceraldehyde3-phosphate
- ModelSEED rxn33994 (Tryptophan Synthase; JM_Cre_379; L-Serine hydro-lyase (adding indoleglycerol-phosphate); L-serine hydro-lyase (adding indoleglycerol-phosphate); L-serine hydro-lyase [adding 1-C-(indol-3-yl)glycerol 3-phosphate; L-serine hydro-lyase [adding 1-C-(indol-3-yl)glycerol 3-phosphate, L-tryptophan and glyceraldehyde-3-phosphate-forming]; L-tryptophan and glyceraldehyde-3-phosphate-forming]; L-tryptophan synthetase; TRPS1; Tryptophan desmolase; indoleglycerol phosphate aldolase; tryptophan desmolase; tryptophan synthase; tryptophan synthase alpha chain; tryptophan synthesis; tryptophan synthetase; tryptophansynthase-indoleglycerolphosphate): L-Serine + Indoleglycerol phosphate = H2O + L-Tryptophan + Glyceraldehyde3-phosphate
- VMH TRPS1: L-serine + C-(3-Indolyl)-glycerol 3-phosphate => Water + Glyceraldehyde 3-phosphate + L-tryptophan
